A KEGG ortholog group

[Pathways]
Cell cycle - yeast (map04111)
Hippo signaling pathway (map04390)
Hippo signaling pathway - fly (map04391)
Hippo signaling pathway - multiple species (map04392)
Cadherin signaling (map04519)

This ortholog is MOB kinase activator 1.
KEGG ortholog K06685
Symbol: MOB1, Mats

[Genes in model organisms]
Homo sapiens (human): MOB1A, MOB1B
Mus musculus (house mouse): Mob1a, Mob1b
Drosophila melanogaster (fruit fly): mats
Caenorhabditis elegans (nematode): mob-1
Saccharomyces cerevisiae (budding yeast): MOB1
Arabidopsis thaliana (thale cress): AT4G19045, AT4G19050, AT5G20430, AT5G20440, MOB1-like
Rattus norvegicus (rat): Mob1a, Mob1b
Danio rerio (zebrafish): mob1a, mob1ba, mob1bb
Schizosaccharomyces pombe (fission yeast): mob1
Oryza sativa japonica (Japanese rice): 4333086, 4333310, 4348552

[References]
Avruch J et al. Protein kinases of the Hippo pathway: Regulation and substrates. Semin Cell Dev Biol 23:770-84 (2012) doi:10.1016/j.semcdb.2012.07.002
Chow A et al. Molecular characterization of human homologs of yeast MOB1. Int J Cancer 126:2079-89 (2010) doi:10.1002/ijc.24878
Luca FC and Winey M. MOB1, an essential yeast gene required for completion of mitosis and maintenance of ploidy. Mol Biol Cell 9:29-46 (1998) PMID:9436989
